A pathway in Homo sapiens.

Interactions (the order is not curated; it follows the arrows of the diagram):
1. (LRP5 (TNK1), LRP6 (TNK1)) binds AXIN1:CK1:APC:GSK3:DVL1:DVL2:DVL3 complex
2. (TNK1, TNK2) leads to AXIN1:CK1:APC:GSK3:DVL1:DVL2:DVL3 complex
3. CK1 leads to CTNNB1
4. CTNNB1 leads to RBX1:SKP1:CUL1:BTRC complex
5. GSK3 leads to CTNNB1
6. PARP10 leads to AXIN1:CK1:APC:GSK3:DVL1:DVL2:DVL3 complex
7. PARP10 leads to PLK1
8. PLK1 inhibits CTNNB1
9. CTNNB1 leads to CTNNB1 [nucleus]
10. PARP1 [nucleus] <-> TCF:LEF:CTNNB1 complex (dashed line)

Also drawn, without a connecting line: LRP5 (TNK1); LRP6 (TNK1)

Genes and proteins (15): AXIN1, APC, TNK1, PARP10, PLK1, PARP1, TNK2, CTNNB1, DVL1, DVL2, DVL3, RBX1, SKP1, CUL1, BTRC

Pathway name: Wnt/Beta-catenin signaling and ARTD family members
Organism: Homo sapiens. WikiPathways WP5529.
Classified as: colon cancer; colorectal cancer; Wnt signaling pathway

*Positive regulation:*
Tankyrase 1 and Tankyrase 2 (PARP5a/b or ARTD5/6) play key roles in regulating telomere length, centrosome maturation, proteasome assembly, and the formation of the mitotic spindle. Interestingly, Tankyrase 1/2 also appear to regulate β-catenin stability, and consequently, active Wnt signaling, as the deletion of both Tankyrase 1 and 2 leads to early embryonic lethality in mice. In this context, inhibiting Tankyrase 1/2 destabilizes β-catenin by promoting Axin stability, which in turn reduces the growth of β-catenin-dependent colorectal cancer cells.

GSK3 kinase activity is a critical suppressor of β-catenin stability, and this activity is negatively regulated by mono-ADP-ribosylation mediated by PARP10, which results in elevated β-catenin levels. Moreover, PLK1 promotes β-catenin destabilization and is mono-ADP-ribosylated by PARP10. This modification of PLK1 significantly diminishes its enzymatic activity, suggesting a potential secondary mechanism through which PARP10 may enhance β-catenin stability.

PARP1 enhances Wnt target gene expression in both APC-deficient familial and sporadic colorectal cancer (CRC) by acting as a co-factor of TCF-4/β-catenin. In contrast, Ku70 has been shown to bind to TCF-4/β-catenin and inhibit TCF/LEF function.

In colon cancer, overexpression of PARP1 is commonly observed, indicating its supportive role in β-catenin transcriptional activity.

*Negative regulation:*
As of 2021, no evidence has been reported for negative regulation of Wnt signaling by ARTD family members.

Linked pathways: NF-kB; JAK/STAT; Wnt/Beta-catenin; MAPK; AKT
Diagram labels: Legend; ARTD family members and signaling pathways; Non-enzymatic / unknown; Induced Wnt/beta-catenin signaling; Uninduced Wnt/beta-catenin signaling; SCF-bTrCP; Nucleus
Notes on components:
- AXIN1: "Axin" in source
- CTNNB1: "b-catenin" in source
- DVL1: "Dishevelled" in source
- DVL2: "Dishevelled" in source
- DVL3: "Dishevelled" in source
References:
- Boehi F et al. (2021) Interplay between ADP-ribosyltransferases and essential cell signaling pathways controls cellular responses. Cell Discov. PMID 34725336